Valienol 7-phosphate <=> Valienol 1-phosphate
KEGG reaction R11499

[Equation]
Valienol 7-phosphate <=> Valienol 1-phosphate

[Compounds]
Valienol 1-phosphate (C21367, C7H13O8P)
Valienol 7-phosphate (C21415, C7H13O8P)

[Pathways]
Acarbose and validamycin biosynthesis (map00525)
Biosynthesis of secondary metabolites (map01110)

[Comment]
unclear reaction

[References]
Yang J et al. Nucleotidylation of unsaturated carbasugar in validamycin biosynthesis. Org Biomol Chem 9:438-49 (2011) PMID:20981366
